C1qbp (MGI:MGI:1194505)
GO-CAM causal activity model. Organism: Mus musculus.

Other statements:
- C1qbp (located in mitochondrion (part of brain)) [high throughput direct assay: PMID 14651853]
- C1qbp (located in mitochondrion (part of heart)) [high throughput direct assay: PMID 14651853]
- C1qbp (located in mitochondrion (part of liver)) [high throughput direct assay: PMID 14651853]
- C1qbp (located in mitochondrion (part of metanephros)) [high throughput direct assay: PMID 14651853]
- C1qbp (located in mitochondrion) [high throughput direct assay: PMID 18614015]